# mib1 (MIB E3 ubiquitin protein ligase 1 L homeolog)

Organism: Xenopus laevis
Source: UbiBrowser, known E3 ligase substrates

E3 family: RING

Substrates (1):
- dll1.L (delta-like 1 L homeolog): PMID 22199232
